Curated chemical-gene interactions, Comparative Toxicogenomics Database
Organism: Homo sapiens

The compound analog results in decreased expression of mRNA:
- CYP1A1 (PMID 26001051)

The compound analog results in increased expression of mRNA:
- CYP1A1 (PMID 26001051)

The compound analog results in decreased phosphorylation of protein:
- RB1 (PMID 15149644)

Interactions in context:
- the compound analog binds to and results in increased activity of CNR1 protein (PMID 29963207)
- the compound analog inhibits the reaction [3-(2-hydroxy-4-(1,1-dimethylheptyl)phenyl)-4-(3-hydroxypropyl)cyclohexanol binds to and results in increased activity of CNR1 protein] (PMID 27429655)
- the compound analog inhibits the reaction [[3-(2-hydroxy-4-(1,1-dimethylheptyl)phenyl)-4-(3-hydroxypropyl)cyclohexanol binds to and results in increased activity of CNR1 protein] inhibits the reaction [Colforsin results in increased chemical synthesis of Cyclic AMP]] (PMID 27429655)
- the compound analog binds to and results in increased activity of CNR2 protein (PMID 29963207)
- the compound analog inhibits the reaction [3-(2-hydroxy-4-(1,1-dimethylheptyl)phenyl)-4-(3-hydroxypropyl)cyclohexanol binds to and results in increased activity of CNR2 protein] (PMID 27429655)
- the compound analog inhibits the reaction [[3-(2-hydroxy-4-(1,1-dimethylheptyl)phenyl)-4-(3-hydroxypropyl)cyclohexanol binds to and results in increased activity of CNR2 protein] inhibits the reaction [Colforsin results in increased chemical synthesis of Cyclic AMP]] (PMID 27429655)
- CYP1B1 protein polymorphism affects the susceptibility to the compound (PMID 16207128)
- the compound analog inhibits the reaction [lysophosphatidylinositol binds to and results in increased activity of GPR55 protein] (PMID 27429655)

Effects on cell and tissue processes:
- the compound results in increased apoptotic DNA fragmentation, in MCF-7 Cells (PMID 28235427)
- the compound results in increased apoptotic process, in MCF-7 Cells (PMID 28235427)
- the compound results in decreased cell population proliferation, in MCF-7 Cells (PMID 28235427)
- the compound analog inhibits the reaction [[lysophosphatidylinositol binds to and results in increased activity of GPR55 protein] which results in increased desensitization of G protein-coupled receptor signaling pathway by arrestin], in CHO Cells (PMID 27429655)
- [epigallocatechin gallate affects regulation of cellular metabolic process] which results in decreased abundance of the compound, in HT29 Cells (PMID 32512070)

Compound: Indoles (MeSH D007211)
